Caption: A model for p21 regulation by the PI3-kinase/PTEN signaling pathway. Growth factor signaling stimulates PI3-kinase and induces an increase in PIP-3 levels at the plasma membrane; PTEN converts PIP-3 back to PIP-2. An increase in PIP-3 causes AKT activation. AKT phosphorylates GSK-3 causing the inhibition of GSK-3. In the absence of GSK3 activity, p21 levels rise. AKT also activates mTOR, causing an increase in S6 phosphorylation and translation of proteins, which in turn leads to an increase of p21. The p21 causes an inhibition of cell cycle progression.
Paper: Phosphatidylinositol 3'-kinase, mTOR, and Glycogen synthase kinase-3β mediated regulation of p21 in human urothelial carcinoma cells. Nicole L Yohn, et al. BMC Urol. 2011;11:19-19. PMC3173386, F8
Pathway figure: P21 regulation by the PI3-kinase/PTEN signaling pathway
